MNXR142811: Dolichol-phosphate phosphohydrolase, human (liver)

Reaction: Dolichol phosphate, human liver homolog (MNXM145597) + 10 H2O (WATER) = di-trans,poly-cis-dolichol (MNXM147098) + 10 phosphate (MNXM9)
Not balanced or not checked.
Compounds:
- Dolichol phosphate, human liver homolog (MNXM145597; biggM:dolp__L)
- H2O (WATER; mnx:WATER), H2O, charge 0, SMILES [H]O[H]
- di-trans,poly-cis-dolichol (MNXM147098; chebi:16091), C25H44O, charge 0, SMILES CC(C)=CCC/C(C)=C/CC/C(C)=C/CC/C(C)=C\CCC(C)CCO
- phosphate (MNXM9; chebi:43474), HO4P, charge -2, SMILES [H]OP(=O)([O-])[O-]

The same reaction in each source database:
- BiGG DOLPH_Ler (Dolichol-phosphate phosphohydrolase, human (liver)): Phosphate + 0.1 Dolichol, human liver homolog = H2O H2O + 0.1 Dolichol phosphate, human liver homolog
